Reaction: H2O + 1-(1Z-Octadecenyl)-sn-glycero-3-phosphoethanolamine <-> Ethanolamine + 1-(1Z-Octadecenyl)-glycero-3-phosphate (SABIO-RK)

Thermocrispum sp.: phospholipase D (EC 3.1.4.4), A0A0U4VTN7. Source: Molecular cloning, heterologous expression, and enzymatic characterization of lysoplasmalogen-specific phospholipase D from Thermocrispum sp (PMID 27833852).
  H2O + 1-(1Z-Octadecenyl)-sn-glycero-3-phosphoethanolamine => Ethanolamine + 1-(1Z-Octadecenyl)-glycero-3-phosphate; rate law Michaelis-Menten; recombinant; 50 °C; kcat 4.51 s^-1, concentration(unknown compound) 1.48e-07 M, Km(1-(1Z-Octadecenyl)-sn-glycero-3-phosphoethanolamine) 0.000456 M, kcat/Km(1-(1Z-Octadecenyl)-sn-glycero-3-phosphoethanolamine) 9900 M^-1 s^-1
  H2O + 1-(1Z-Octadecenyl)-sn-glycero-3-phosphoethanolamine => 1-(1Z-Octadecenyl)-glycero-3-phosphate + Ethanolamine